Genetic map of rakicidin biosynthetic gene cluster of Streptomyces sp
Draft genome sequence of Streptomyces sp. MWW064 for elucidating the rakicidin biosynthetic pathway. Hisayuki Komaki, et al. Stand Genomic Sci. 2016;11:83. PMC5073741, F3

Genetic map of rakicidin biosynthetic gene cluster of Streptomyces sp. MWW064 and the biosynthetic mechanism of rakicidin D
